MNXR200321: ergosteryl-3beta-O-L-aspartate synthase

Reaction: 1-(ergostan-3beta-yl)-L-aspartate + tRNAasp = an L-aspartyl-[tRNAasp] + ergosterol
Not balanced or not checked.
Compounds:
- 1-(ergostan-3beta-yl)-L-aspartate (MNXM1131894; chebi:195261), C32H49NO4, charge 0, SMILES CC(C)[C@@H](C)/C=C/[C@@H](C)[C@H]1CC[C@H]2C3=CC=C4C[C@@H](OC(=O)[C@@H]([NH3+])CC(=O)[O-])CC[C@]4(C)[C@H]3CC[C@]12C
- tRNAasp (MNXM90752; metacycM:ASP-tRNAs), C28H34N11O21P3*, charge -3, SMILES [*]OP(=O)([O-])OC[C@H]1O[C@@H](N2C=CC(N)=NC2=O)[C@H](O)[C@@H]1OP(=O)([O-])OC[C@H]1O[C@@H](N2C=CC(N)=NC2=O)[C@H](O)[C@@H]1OP(=O)([O-])OC[C@H]1O[C@@H](N2C=NC3=C(N)N=CN=C32)[C@H](O)[C@@H]1O
- an L-aspartyl-[tRNAasp] (MNXM167414; metacycM:Charged-ASP-tRNAs), C32H39N12O24P3*, charge -3, SMILES [*]OP(=O)([O-])OC[C@H]1O[C@@H](N2C=CC(N)=NC2=O)[C@H](O)[C@@H]1OP(=O)([O-])OC[C@H]1O[C@@H](N2C=CC(N)=NC2=O)[C@H](O)[C@@H]1OP(=O)([O-])OC[C@H]1O[C@@H](N2C=NC3=C(N)N=CN=C32)[C@H](OC(=O)[C@@H]([NH3+])CC(=O)[O-])[C@@H]1O
- ergosterol (MNXM741449; chebi:16933), C28H44O, charge 0, SMILES CC(C)[C@@H](C)/C=C/[C@@H](C)[C@H]1CC[C@H]2C3=CC=C4C[C@@H](O)CC[C@]4(C)[C@H]3CC[C@]12C
EC numbers: 2.3.2.37 (ergosteryl-3beta-O-L-aspartate synthase)

The same reaction in each source database:
- MetaCyc RXN-23838: an L-aspartyl-[tRNAasp] + ergosterol => tRNAasp + 1-(ergostan-3beta-yl)-L-aspartate
